A compound

Properties
* Formula: C42H38O20
* Exact mass: 862.1956
* Mol weight: 862.7391

The compound described above: Sennoside
KEGG compound C13940
Also called: Sennoside A&B

Comment
* Sennoside A
* Sennoside B

Cross-references
* CAS: 517-43-1
* PubChem: 854184
* ChEBI: 34974
* NIKKAJI: J182.274H
